Proteins that act on one lipid class (a kind of Monohexosyldiacylglycerol), from SwissLipids.
SMILES: OC[C@H]1O[C@@H](OC[C@@H](COC([*])=O)OC([*])=O)[C@H](O)[C@@H](O)[C@H]1O

Proteins acting on it or on its members in Homo sapiens (Human): GAL3ST1 (Galactosylceramide sulfotransferase)
Proteins acting on it or on its members in Arabidopsis thaliana (Mouse-ear cress): DGD2 (Digalactosyldiacylglycerol synthase 2, chloroplastic), SFR2 (Galactolipid galactosyltransferase SFR2, chloroplastic), DGD1 (Digalactosyldiacylglycerol synthase 1, chloroplastic), DALL4 (Phospholipase A1-Igamma1, chloroplastic), DALL3 (Phospholipase A1-Igamma2, chloroplastic), DALL2 (Phospholipase A1-Igamma3, chloroplastic), DALL5 (Phospholipase A1-Ialpha2, chloroplastic)

The entry described above is 1,2-diacyl-3-beta-D-galactosyl-sn-glycerol.